MNXR176490: RXN-12733.c

Reaction: 3-dimethylselenopropanal = dimethylselenoniopropanoate
Not balanced or not checked.
Compounds:
- 3-dimethylselenopropanal (MNXM10004; metacycM:CPD-13720), C5H11OSe, charge 1, SMILES C[Se+](C)CCC=O
- dimethylselenoniopropanoate (MNXM11402; metacycM:CPD-13770), C5H10O2Se, charge 0, SMILES C[Se+](C)CCC(=O)[O-]
EC numbers: 1.2.-.-

The same reaction in each source database:
- ModelSEED rxn23139 (RXN-12733.c): 3-dimethylselenopropionaldehyde = DMSeP
